Pathway figure: Understanding the Brassinosteroid-Dependent Environmental Adaption in Brassicaceae Plants
Paper: Understanding the Brassinosteroid-Dependent Environmental Adaption in Brassicaceae Plants. Zhenni Lu, et al. Plants (Basel). 2025 May;14(10). PMC12114829, F2

Caption: BR signaling pathway
